# N-Nitrosomorpholine
KEGG compound C19283

[Properties]
Formula: C4H8N2O2
Exact mass: 116.0586
Mol weight: 116.12

[Cross-references]
CAS: 59-89-2
PubChem: 124489955
ChEBI: 76326
